Target: UVRAG
Organism: Homo sapiens
Identifier: Q9P2Y5
Protein name: UV radiation resistance-associated gene protein

Regulation collected from pathway and interaction resources:
SH3GLB1 (Endophilin-B1) activates UVRAG [DOMINO, HINT, InnateDB, IntAct, KEGG, SPIKE; PMID 17891140, 24056303, 18032918, 21068542]
MTOR (Serine/threonine-protein kinase mTOR) activates UVRAG [PhosphoSite, REACH, RLIMS-P, SIGNOR, Sparser, iPTMnet; PMID 25533187, 26139536]
SMURF1 (E3 ubiquitin-protein ligase SMURF1) inhibits UVRAG [SIGNOR; PMID 30686098]
TFEB (Transcription factor EB) acts on UVRAG [ARN; PMID 21617040]
TP73 (Tumor protein p73) inhibits UVRAG [ARN; PMID 19001857]
ZRANB1 (Ubiquitin thioesterase ZRANB1) activates UVRAG [SIGNOR; PMID 30686098]
Signalling regulators without a cited paper, each acts on UVRAG: CSNK1A1 [PhosphoSite]
Signalling regulators without a cited paper, each activates UVRAG: EPM2A+NHLRC1 [KEGG-MEDICUS]
FOXP3 (Forkhead box protein P3) regulates transcription of UVRAG [HTRIdb; PMID 20554955]
MYCN (N-myc proto-oncogene protein) induces transcription of UVRAG [HTRI, HTRIdb, DoRothEA confidence D; PMID 16093321]
hsa-miR-192* targets the mRNA of UVRAG [ncRDeathDB; PMID 19074876, 22135297]
hsa-miR-192-5p targets the mRNA of UVRAG [ncRDeathDB; PMID 19074876, 22135297]
hsa-miR-130b* targets the mRNA of UVRAG [ncRDeathDB; PMID 22228303]
hsa-miR-130b-3p targets the mRNA of UVRAG [miRTarBase, ncRDeathDB; PMID 22228303]
hsa-miR-181a-2-3p targets the mRNA of UVRAG [ncRDeathDB; PMID 22356768]
hsa-miR-181a-5p targets the mRNA of UVRAG [ncRDeathDB; PMID 22356768]
hsa-miR-203a-3p targets the mRNA of UVRAG [miRTarBase; PMID 22421148]
hsa-miR-213;hsa-miR-181a* targets the mRNA of UVRAG [ncRDeathDB; PMID 22356768]
hsa-miR-301;hsa-miR-301a targets the mRNA of UVRAG [miRTarBase; PMID 26990571]
hsa-miR-32-3p targets the mRNA of UVRAG [ncRDeathDB; PMID 22135297]
hsa-miR-32-5p targets the mRNA of UVRAG [ncRDeathDB; PMID 22135297]
hsa-miR-374a-3p targets the mRNA of UVRAG [miRDeathDB, ncRDeathDB; PMID 22356768]
hsa-miR-374a-5p targets the mRNA of UVRAG [miRDeathDB, ncRDeathDB; PMID 22356768]
hsa-miR-519a-3p targets the mRNA of UVRAG [ncRDeathDB; PMID 22356768]
hsa-miR-519a-5p targets the mRNA of UVRAG [ncRDeathDB; PMID 22356768]
hsa-miR-615-3p targets the mRNA of UVRAG [ncRDeathDB; PMID 23622248]
hsa-miR-615-5p targets the mRNA of UVRAG [ncRDeathDB; PMID 23622248]
hsa-miR-630 targets the mRNA of UVRAG [miRDeathDB, ncRDeathDB; PMID 22356768]
Phosphorylation at Ser493 by MTOR [PhosphoSite]
Phosphorylation at Ser498 by MTOR [PhosphoSite, REACH, Sparser; PMID 25533187, 26139536]
Phosphorylation at Ser508 by MTOR [PhosphoSite]
Ubiquitination at Lys517 by SMURF1 [SIGNOR; PMID 30686098]
Phosphorylation at Ser522 by MTOR [PhosphoSite]; CSNK1A1 [PhosphoSite]
Phosphorylation at Ser549 by MTOR [PhosphoSite]
Phosphorylation at Ser550 by MTOR [PhosphoSite, REACH, RLIMS-P, SIGNOR, Sparser; PMID 26139536]
Ubiquitination at Lys559 by SMURF1 [SIGNOR; PMID 30686098]
Phosphorylation at Ser571 by MTOR [PhosphoSite, REACH, RLIMS-P, SIGNOR, Sparser; PMID 26139536]
Phosphorylation at Ser582 by MTOR [PhosphoSite]
Binding partners, no direction known: ATG4B [SPIKE; PMID 20562859]; NEDD4 [HINT, IntAct; PMID 35044719, 37219487]; PTPRA [SPIKE; PMID 20562859]; SCFD1 [SPIKE; PMID 20562859]; SNAP23 [SPIKE; PMID 20562859]; TGFBRAP1 [SPIKE; PMID 20562859]; VPS18 [HPRD, SPIKE; PMID 18552835, 20562859]; VPS33A [HINT, SPIKE; PMID 20562859, 24554770]; YAP1 [HINT, IntAct; PMID 35044719, 37219487]

Intercellular roles and location: intracellular, transmembrane
SIGNOR pathways: Autophagy